# The Synthetic CFTR-like Preferentially Anionic Channel (SCPAC) Family (TC 1.D.298)

Transporter Classification Database family. Class 1: Channels/Pores; subclass 1.D: Non-Ribosomally Synthesized Channels.

The Synthetic CFTR-like Preferentially Anionic Channel (SCPAC) Family CFTR possesses a positively charged ion conduction pathway within its transmembrane domain, which serves as the core module for promoting the movement of anions across cell membranes. Mao et al. 2024 developed novel artificial anion channels by rebuilding the positively charged ion permeation pathway of CFTR in artificial systems. These synthetic molecules can be efficiently inserted into lipid bilayers to form artificial ion channels, which exhibit a preference for anions during the transmembrane transport process. The positively charged amino acid residues located in the ion permeation pathway of these artificial channels can promote the transmembrane transport of anions through electrostatic interactions, which is consistent with the mechanism of anion transmembrane transport achieved by CFTR (Mao et al. 2024).